microcystin RR
Danio rerio, Comparative Toxicogenomics Database, MeSH C063855

Interactions in context:
- SLCO1D1 protein results in increased transport of microcystin RR (PMID 26055554)
